Relations of Homo sapiens CFAP263 in Comparative Toxicogenomics Database, through Pathway Commons
This database curates links between chemicals and genes. Its gene-to-gene pairs are inferred by rule, often only because both genes are linked to the same chemical, so the cited papers may not show a direct effect.

CFAP263 has its expression controlled by NOG [PMID 27188386].
CFAP263 is affected by 3,4-dichloroaniline [PMID 24172598]; Arsenic [PMID 25304211]; CGP 52608 [PMID 28238834]; Lactic Acid [PMID 30851411]; acrylamide [PMID 32763439]; all-trans-retinoic acid [PMID 21934132, 33167477]; aristolochic acid A [PMID 33212167]; benzo[a]pyrene [PMID 27901495]; cyclosporin A [PMID 20106945]; dioxygen [PMID 26516004]; diuron [PMID 24172598]; dorsomorphin [PMID 27188386]; folic acid [PMID 21867686]; mercury dibromide [PMID 26272509, 27188386]; methylmercury chloride [PMID 27188386]; niclosamide [PMID 36318118]; perfluorononanoic acid [PMID 32588087]; phenylmercury acetate [PMID 26272509, 27188386]; potassium chromate [PMID 22714537]; propanal [PMID 26079696]; silicon dioxide [PMID 25895662]; thimerosal [PMID 27188386]; trichostatin A [PMID 24935251]; tunicamycin [PMID 22378314]; valproic acid [PMID 24935251, 26272509, 27188386, 29154799].
CFAP263 is in a complex with RORA.